Additional amino acid transporters

Organism: Bacillus subtilis 168
Source: SubtiWiki functional category

Parent categories: Cellular processes > Transporters > Transporters/ other > Amino acid transporters

Genes and their functions:
- yisU (BSU_10870): unknown
   product: putative arginine and lysine exporter
   localization: cell membrane (according to UniProt)
- ykvI (BSU_13710): unknown
   localization: cell membrane (according to UniProt)
- yuiF (BSU_32040): uptake of histidine
   product: potential histidine transporter
   reaction: uptake of histidine (based on similarity to the orthologue in Staphylococcus aureus [PMID 38227607]
   localization: cell membrane (according to UniProt)
